MNXR180462: DAP synthase

Reaction: D-erythrose 4-phosphate + phosphoenolpyruvate + H2O = 2-Dehydro-2-deoxyphosphoheptanoate
Not balanced or not checked.
EC numbers: 4.1.2.15 (Transferred entry: 2.5.1.54)

The same reaction in each source database:
- ModelSEED rxn33960 (DAP synthase; JM_Cre_300; KDPH Synthetase): H2O + Phosphoenolpyruvate + D-Erythrose4-phosphate = 2-Dehydro-2-deoxyphosphoheptanoate
